Brassinosteroids Regulate Plant Growth through Distinct Signaling Pathways in Selaginella and Arabidopsis
Brassinosteroids Regulate Plant Growth through Distinct Signaling Pathways in Selaginella and Arabidopsis. Jinyeong Cheon, et al. PLoS One. 2013;8(12):e81938. PMC3862569, F6

(A) Pathway showing the order in which Arabidopsis BR biosynthetic CYPs function. Selaginella CYP90s are shown to the right. (B) Model comparing Arabidopsis (left) with Selaginella (right) signaling pathways. Abbreviations are given beneath . P indicates phosphorylation. Solid lines indicate established signaling routes, whereas broken lines show possible routes. Flat-tipped and pointed arrows indicate inhibitory and positive actions, respectively. Question marks indicate steps that remain to be characterized.

Automatic matches of the figure's words to Homo sapiens gene names (unchecked): BIN2, BAK1, PMM2
